ATP biosynthesis

Organism: Homo sapiens
Source: HumanCyc (gene list; steps from MetaCyc)

Identifier: PWY-7980
Pathway class: Generation of Precursor Metabolites and Energy
Linked pathways: ATP -> adenosine deoxyribonucleotides de novo biosynthesis II; ADP -> adenosine ribonucleotides de novo biosynthesis
Expected taxonomic range: Eukaryota; Bacteria; Archaea

Steps:
1. ADP [mitochondrial matrix] + phosphate [mitochondrial matrix] + 4 H+ [mitochondrial intermembrane space] <=> ATP [mitochondrial matrix] + H2O [mitochondrial matrix] + 3 H+ [mitochondrial matrix] (EC 3.6.3.14; ATPSYN-RXN)
   enzyme: ATP synthase subunit epsilon, mitochondrial, encoded by ATP5F1E; located in mitochondrion
   enzyme: ATP synthase subunit delta, mitochondrial, encoded by ATP5F1D; located in mitochondrion
   enzyme: ATP synthase subunit b, mitochondrial, encoded by ATP5PB; located in mitochondrial matrix
   enzyme: ATP synthase subunit epsilon-like protein, mitochondrial, encoded by ATP5F1EP2
   enzyme: ATP synthase F chain, mitochondrial, encoded by ATP5MF; located in mitochondrion
   enzyme: ATP synthase 8, gene not recorded; located in mitochondrial inner membrane
   enzyme: ATP synthase subunit e, mitochondrial, encoded by ATP5ME; located in mitochondrion
   enzyme: ATP synthase D chain mitochondrial, gene not recorded
   enzyme: ATP synthase subunit beta, mitochondrial, encoded by ATP5F1B; located in mitochondrial inner membrane
   enzyme: ATP synthase F0 subunit 8, gene not recorded; located in mitochondrial inner membrane
   enzyme: ATP synthase subunit g, mitochondrial, encoded by ATP5MG; located in mitochondrion
   enzyme: ATP synthase subunit s, mitochondrial, encoded by DMAC2L; located in mitochondrion
   enzyme: ATP synthase B chain mitochondrial, gene not recorded
   enzyme: ATP synthase F chain mitochondrial, gene not recorded
   enzyme: ATP synthase subunit gamma, mitochondrial, encoded by ATP5F1C; located in mitochondrion
   enzyme: ATP synthase F0 subunit 6, gene not recorded; located in mitochondrion
   enzyme: ATP synthase 6, gene not recorded; located in mitochondrion
   enzyme: ATP synthase alpha chain mitochondrial precursor, gene not recorded
   enzyme: ATP synthase subunit alpha, mitochondrial, encoded by ATP5F1A; located in mitochondrion
   enzyme: ATP synthase subunit g 2, mitochondrial, encoded by ATP5MGL
   enzyme: ATP synthase gamma chain mitochondrial, gene not recorded
   enzyme: ATP synthase subunit d, mitochondrial, encoded by ATP5PD; located in mitochondrion

Genes (39): ATP5F1E, ATP5F1D, ATP5PB, ATP5F1EP2, ATP5MF, ATP5ME, ATP5F1B, ATP5MG, DMAC2L, ATP5F1C, ATP5F1A, ATP5MGL, ATP5PD, ATP5MC1, ATP5MC2, ATP5MC3, ATP5MK, ATP5PF, ATP5PO, MT-ATP6, ATP6V0A1, ATP6V0B, ATP6V0C, ATP6V0D1, ATP6V0D2, ATP6V0E1, ATP6V1A, ATP6V1B2, ATP6V1C1, ATP6V1D, ATP6V1E1, ATP6V1F, ATP6V1G1, ATP6V1G2, ATP6V1H, MT-ATP8, ATPAF1, ATPAF2, VPS9D1
